Causal activity model. Organism: Danio rerio.

1. activity of nav3 [mutant phenotype: PMID 35039994]
   is causally upstream of or within heart formation [mutant phenotype: PMID 35039994]

Gene products: nav3

Model: heart formation enabled by nav3 Drer